Netrin-1 signaling pathways (adapted from )
Semaphorin 3F and Netrin-1: The Novel Function as a Regulator of Tumor Microenvironment. Hironao Nakayama, et al. Front Physiol. 2018;9:1662. PMC6265511, FIGURE 2

Netrin-1 signaling pathways (adapted from ). Netrin-1 activates RhoA in glioblastoma cells and ECs, enhancing stress fiber formation and compromising the integrity of the F-actin cytoskeleton. Netrin-1 also induces the phosphorylation of CREB via the MAPK pathway, leading to up-regulation of CatB expression. Netrin-1 promotes the translocation of CatB from the lysosome to the cell surface as an enzymatically active form in a RhoA-dependent manner. Once at the cell surface, CatB acts to promote glioblastoma invasiveness and angiogenesis.

Text mining of the figure suggests these Homo sapiens genes: CFL2, DSTN, TYRP1, CFL1, CREB3L1, CREB3, ATF1, CREB1, RHOA, CREB5, CREB3L2, CREB3L3, CREB3L4, MAPK1, MAPK3, CREM, ATF2
